TPCN2 (Homo sapiens): relations recorded in HumanCyc
Pathway Commons derived these pairs by rule from the database's reactions. Any PMIDs belong to those reactions, and may not test the pair.

TPCN2 catalyses a step that follows the step catalysed by SLC24A1; SLC8A3.
TPCN2 catalyses a step that precedes the step catalysed by SLC24A1 [PMID 9478004, 9856482, 10662833, 11294880, 12379639, 16357253 and 3 more]; SLC8A3 [PMID 1374913, 8021246, 12406570, 19387438, 19620632, 20298697 and 1 more].
TPCN2 controls transport of the chemical calcium(2+) [PMID 19387438, 19620632].